Text mining of the figure suggests these Homo sapiens genes: TP53, CHEK1, ATM, CHEK2, POLD1, ATR

Caption: A model for the mammalian DNA damage response pathway (See text for details). The question marks indicate hypothetical regulatory interactions.
Paper: Chk1 is an essential kinase that is regulated by Atr and required for the G2/M DNA damage checkpoint. Qinghua Liu, et al. Genes Dev. 2000 Jun 15;14(12):1448-1459. PMC316686, F7
Pathway figure: A model for the mammalian DNA damage response pathway (See text for details)
